MRPS26: pathway-derived functional interactions
Reactome functional interaction network. Organism: Homo sapiens.

- MRPS26 acts on [catalysis, same complex, shared input] GADD45GIP1, MRPL1, MRPL10, MRPL11, MRPL12, MRPL13, MRPL14, MRPL15, MRPL16, MRPL17, MRPL18, MRPL19, MRPL2, MRPL20, MRPL21, MRPL22, MRPL23, MRPL24, MRPL27, MRPL28, MRPL3, MRPL30, MRPL32, MRPL33, MRPL34, MRPL35, MRPL36, MRPL37, MRPL38, MRPL39, MRPL4, MRPL40, MRPL41, MRPL42, MRPL43, MRPL44, MRPL45, MRPL46, MRPL47, MRPL48, MRPL49, MRPL50, MRPL51, MRPL52, MRPL53, MRPL54, MRPL55, MRPL57, MRPL58, MRPL9, OXA1L.
- MRPS26 is functionally linked, without direction, to [same complex, shared input] GFM1, GFM2, MRRF, MTIF2, MTIF3, MTRF1L, TUFM.
- MRPS26 is functionally linked, without direction, to [same complex] AURKAIP1, CHCHD1, DAP3, ERAL1, KGD4, MRPS10, MRPS11, MRPS12, MRPS14, MRPS15, MRPS16, MRPS17, MRPS18A, MRPS18B, MRPS18C, MRPS2, MRPS21, MRPS22, MRPS23, MRPS24, MRPS25, MRPS27, MRPS28, MRPS30, MRPS31, MRPS33, MRPS34, MRPS35, MRPS5, MRPS6, MRPS7, MRPS9, PTCD3.